A compound

## Properties
- Formula: C28H36O11
- Exact mass: 548.2258
- Mol weight: 548.58

## Classification
- Phytochemical compounds > Terpenoids > Triterpenoids (C30) > Dammarenes

Name of this compound: Bruceantin
KEGG compound C08749

## Cross-references
- CAS: 41451-75-6
- PubChem: 10942
- KNApSAcK: C00003699
- PDB-CCD: WIN[PDBj]
- NIKKAJI: J37.063K
